Aspartate carbamoyltransferase (gene PYRB, UniProt Q8G655, HMDBP12445); also called Aspartate transcarbamylase, ATCase

Organism: Bifidobacterium longum NCC2705
EC: 2.1.3.2
Domains: OTCace (PF00185), OTCace_N (PF02729)

Pathways:
Alanine, aspartate and glutamate metabolism (map00250); Biosynthesis of cofactors (map01240); Pyrimidine metabolism (map00240); UMP biosynthesis via de novo pathway

Associated metabolites:
Carbamoyl

Gene Ontology:
Biological process: cellular amino acid metabolic process; 'de novo' pyrimidine nucleobase biosynthetic process; 'de novo' UMP biosynthetic process
Molecular function: amino acid binding; aspartate carbamoyltransferase activity

References:
PMID 12381787